ModelSEED biochemistry: compounds

S. cerevisiae mannan (cpd45042): formula C364H607N2O307P2R, charge -2; SMILES *OC[C@H]1O[C@H](OC[C@H]2O[C@H](OC[C@H]3O[C@H](OC[C@H]4O[C@H](OC[C@H]5O[C@H](OC[C@H]6O[C@H](OC[C@H]7O[C@H](OC[C@H]8O[C@H](OC[C@H]9O[C@H](OC[C@H]%10O[C@H](OC[C@H]%11O[C@H](OC[C@H]%12O[C@H](OC[C@H]%13O[C@H](OC[C@H]%14O[C@H](OC[C@H]%15O[C@H](O[C@@H]%16[C@H](O)[C@@H](OC[C@H]%17O[C@@H](O[C@H]%18[C@H](O)[C@@H](NC(C)=O)[C@H](O[C@H]%19[C@H](O)[C@@H](NC(C)=O)C(O)O[C@@H]%19CO)O[C@@H]%18CO)[C@@H](O)[C@@H](O[C@H]%18O[C@H](CO[C@H]%19O[C@H](CO)[C@@H](O)[C@H](O)[C@@H]%19O)[C@@H](O)[C@H](O)[C@@H]%18O[C@H]%18O[C@H](CO)[C@@H](O)[C@H](O)[C@@H]%18O[C@H]%18O[C@H](CO)[C@@H](O)[C@H](O)[C@@H]%18O)[C@@H]%17O)O[C@H](CO[C@H]%17O[C@H](CO)[C@@H](O)[C@H](O)[C@@H]%17O[C@H]%17O[C@H](CO)[C@@H](O)[C@H](O)[C@@H]%17O)[C@H]%16O)[C@@H](O)[C@@H](O)[C@@H]%15O)[C@@H](O)[C@@H](O)[C@@H]%14O)[C@@H](O)[C@@H](O)[C@@H]%13O)[C@@H](O[C@H]%13O[C@H](CO)[C@@H](O)[C@H](O)[C@@H]%13O[C@H]%13O[C@H](CO)[C@@H](O)[C@H](O[C@H]%14O[C@H](CO)[C@@H](O)[C@H](O)[C@@H]%14O)[C@@H]%13O)[C@@H](O)[C@@H]%12O)[C@@H](O[C@H]%12O[C@H](CO)[C@@H](O)[C@H](O)[C@@H]%12O[C@H]%12O[C@H](CO)[C@@H](O)[C@H](O[C@H]%13O[C@H](CO)[C@@H](O)[C@H](O)[C@@H]%13O)[C@@H]%12O)[C@@H](O)[C@@H]%11O)[C@@H](O[C@H]%11O[C@H](COP(=O)([O-])O[C@H]%12O[C@H](CO)[C@@H](O)[C@H](O)[C@@H]%12O)[C@@H](O)[C@H](O)[C@@H]%11O)[C@@H](O)[C@@H]%10O)[C@@H](O[C@H]%10O[C@H](CO)[C@@H](O)[C@H](O)[C@@H]%10O[C@H]%10O[C@H](CO)[C@@H](O)[C@H](O[C@H]%11O[C@H](CO)[C@@H](O)[C@H](O)[C@@H]%11O)[C@@H]%10O)[C@@H](O)[C@@H]9O)[C@@H](O[C@H]9O[C@H](CO)[C@@H](O)[C@H](O)[C@@H]9O[C@H]9O[C@H](CO)[C@@H](O)[C@H](O[C@H]%10O[C@H](CO)[C@@H](O)[C@H](O)[C@@H]%10O)[C@@H]9O)[C@@H](O)[C@@H]8O)[C@@H](O[C@H]8O[C@H](CO)[C@@H](O)[C@H](O)[C@@H]8O[C@H]8O[C@H](CO)[C@@H](O)[C@H](O[C@H]9O[C@H](CO)[C@@H](O)[C@H](O)[C@@H]9O)[C@@H]8O)[C@@H](O)[C@@H]7O)[C@@H](O[C@H]7O[C@H](CO)[C@@H](O)[C@H](O)[C@@H]7O[C@H]7O[C@H](CO)[C@@H](O)[C@H](O[C@H]8O[C@H](CO)[C@@H](O)[C@H](O)[C@@H]8O)[C@@H]7O)[C@@H](O)[C@@H]6O)[C@@H](O[C@H]6O[C@H](CO)[C@@H](O)[C@H](O)[C@@H]6O[C@H]6O[C@H](CO)[C@@H](O)[C@H](O[C@H]7O[C@H](CO)[C@@H](O)[C@H](O)[C@@H]7O)[C@@H]6O)[C@@H](O)[C@@H]5O)[C@@H](O[C@H]5O[C@H](COP(=O)([O-])O[C@H]6O[C@H](CO)[C@@H](O)[C@H](O[C@H]7O[C@H](CO)[C@@H](O)[C@H](O)[C@@H]7O)[C@@H]6O)[C@@H](O)[C@H](O)[C@@H]5O)[C@@H](O)[C@@H]4O)[C@@H](O[C@H]4O[C@H](CO)[C@@H](O)[C@H](O)[C@@H]4O[C@H]4O[C@H](CO)[C@@H](O)[C@H](O[C@H]5O[C@H](CO)[C@@H](O)[C@H](O)[C@@H]5O)[C@@H]4O)[C@@H](O)[C@@H]3O)[C@@H](O[C@H]3O[C@H](CO)[C@@H](O)[C@H](O)[C@@H]3O[C@H]3O[C@H](CO)[C@@H](O)[C@H](O[C@H]4O[C@H](CO)[C@@H](O)[C@H](O)[C@@H]4O)[C@@H]3O)[C@@H](O)[C@@H]2O)[C@@H](O[C@H]2O[C@H](CO)[C@@H](O)[C@H](O)[C@@H]2O[C@H]2O[C@H](CO)[C@@H](O)[C@H](O[C@H]3O[C@H](CO)[C@@H](O)[C@H](O)[C@@H]3O)[C@@H]2O)[C@@H](O)[C@@H]1O; MetaCyc Yeast-Mannan
a rhamnogalacturonan I backbone (cpd45043): formula C30H44O25R2, charge -2; SMILES *O[C@@H]1O[C@@H](C)[C@H](O)[C@@H](O)[C@H]1O[C@H]1O[C@H](C(=O)[O-])[C@H](O[C@@H]2O[C@@H](C)[C@H](O[C@H]3O[C@H](C(=O)[O-])[C@H](O[C@@H]4O[C@@H](C)[C@H](O*)[C@@H](O)[C@H]4O)[C@H](O)[C@H]3O)[C@@H](O)[C@H]2O)[C@H](O)[C@H]1O; synonyms [(1->2)-alpha-L-rhamnosyl-(1->4)-alpha-D-galacturonosyl]n; MetaCyc Rhamnogalacturonan-Backbone; reaction: UDP-D-galactopyranose + a rhamnogalacturonan I backbone <=> UDP + H+ + a beta-D-galactosyl-(1->4)-[rhamnogalacturonan backbone] (rxn58445)
a cyclic polysaccharide (cpd45044): MetaCyc a-cyclic-polysaccharide
a structural polysaccharide (cpd45045): MetaCyc Structural-Polysaccharides
a (1,4)-alpha-D-galacturonan methyl ester (cpd45046): MetaCyc Galacturonan-Methyl-Ester
an ajmalan-type monoterpenoid indole alkaloid (cpd45047): MetaCyc Ajmalan-MIAs
a beta-D-galactosyl-(1->4)-[rhamnogalacturonan backbone] (cpd45048): formula C36H54O30R2, charge -2; SMILES *O[C@@H]1O[C@@H](C)[C@H](O)[C@@H](O)[C@H]1O[C@H]1O[C@H](C(=O)[O-])[C@H](O[C@@H]2O[C@@H](C)[C@H](O[C@H]3O[C@H](C(=O)[O-])[C@H](O[C@@H]4O[C@@H](C)[C@H](O*)[C@@H](O)[C@H]4O)[C@H](O)[C@H]3O)[C@@H](O)[C@H]2O[C@@H]2O[C@H](CO)[C@H](O)[C@H](O)[C@H]2O)[C@H](O)[C@H]1O; MetaCyc bDGal-14-RGI; reaction: UDP-D-galactopyranose + a rhamnogalacturonan I backbone <=> UDP + H+ + a beta-D-galactosyl-(1->4)-[rhamnogalacturonan backbone] (rxn58445)
a strychnos-type monoterpenoid indole alkaloid (cpd45049): MetaCyc Strychnos-MIAs
a sulfated polysaccharide (cpd45050): MetaCyc Sulfated-Polysaccharides
a galacturonan (cpd45051): formula C18H21O17R2, charge -3; SMILES *C1O[C@H](C(=O)[O-])[C@H](O[C@H]2O[C@H](C(=O)[O-])[C@H](O[C@H]3O[C@H](C(=O)[O-])[C@H](*)[C@H](O)[C@H]3O)[C@H](O)[C@H]2O)[C@H](O)[C@H]1O; MetaCyc Galacturonans
an arabinan (cpd45052): formula C35H56O29R2, charge 0; SMILES *OCC1O[C@@H](OCC2O[C@@H](OCC3O[C@@H](OCC4O[C@@H](OCC5O[C@@H](O*)[C@H](O)[C@H]5O)[C@H](O[C@@H]5OC(CO)[C@H](O)[C@H]5O)[C@H]4O)[C@H](O)[C@H]3O)[C@H](O)[C@H]2O[C@@H]2OC(CO)[C@H](O)[C@H]2O)[C@H](O)[C@H]1O; MetaCyc Arabinans
poly(-3-[beta-D-ribose-(1->1)-D-ribitol 5-phosphate-]) (cpd45053): formula C20H37O23P2R, charge -2; SMILES *OP(=O)([O-])OC[C@@H](O)[C@@H](O)[C@@H](O)CO[C@@H]1O[C@H](CO)[C@@H](OP(=O)([O-])OC[C@@H](O)[C@@H](O)[C@@H](O)CO[C@@H]2O[C@H](CO)[C@@H](O)[C@H]2O)[C@H]1O; synonyms polyribophosphate; MetaCyc Poly-Ribosyl-Ribitol-P
an exopolysaccharide (cpd45054): synonyms EPS; an extracellular polysaccharide; MetaCyc Exopolysaccharides
core 5 (cpd45055): formula C19H31N3O12R3, charge 1; SMILES *[NH2+][C@H](C(*)=O)C(*)O[C@H]1O[C@H](CO)[C@H](O)[C@H](O[C@H]2O[C@H](CO)[C@H](O)[C@H](O)[C@H]2NC(C)=O)[C@H]1NC(C)=O; synonyms N-acetyl-alpha-D-galactosyl-1,3-N-acetyl-alpha-D-galactosaminyl-R; N-acetyl-alpha-D-galactosyl-1,3-N-acetyl-alpha-D-galactosaminyl-[protein]; MetaCyc Core5
core 7 (cpd45056): formula C19H31N3O12R3, charge 1; SMILES *[NH2+][C@H](C(*)=O)C(*)O[C@H]1O[C@H](CO[C@H]2O[C@H](CO)[C@H](O)[C@H](O)[C@H]2NC(C)=O)[C@H](O)[C@H](O)[C@H]1NC(C)=O; synonyms an N-acetyl-alpha-D-galactosaminyl-(1->6)-N-acetyl-alpha-D-galactosaminyl-[protein]; an N-acetyl-alpha-D-galactosaminyl-1,6-N-acetyl-D-galactosaminyl-R; an N-acetyl-alpha-D-galactosaminyl-1,6-N-acetyl-D-galactosaminyl-[glycoprotein]; MetaCyc Core7
core 8 (cpd45057): formula C17H28N2O12R3, charge 1; SMILES *[NH2+][C@H](C(*)=O)C(*)O[C@H]1O[C@H](CO)[C@H](O)[C@H](O[C@H]2O[C@H](CO)[C@H](O)[C@H](O)[C@H]2O)[C@H]1NC(C)=O; synonyms alpha-D-galactosyl-1,3-N-acetyl-D-galactosaminyl-R; alpha-D-galactosyl-1,3-N-acetyl-alpha-D-galactosaminyl-R; an alpha-D-galactosyl-1,3-N-acetyl-alpha-D-galactosaminyl-[protein]; MetaCyc Core8
a peptidoglycan monomer (cpd45058): formula C39H64N8O20R, charge -1; SMILES *C([NH3+])CCC[C@H](NC(=O)CC[C@@H](NC(=O)[C@H](C)NC(=O)[C@@H](C)O[C@H]1[C@H](O[C@@H]2O[C@H](CO)[C@@H](O)[C@H](O)[C@H]2NC(C)=O)[C@@H](CO)OC(O)[C@@H]1NC(C)=O)C(=O)[O-])C(=O)N[C@H](C)C(=O)N[C@H](C)C(=O)[O-]; synonyms a N-acetylglucosamine--N-acetylmuramoyl-(peptide) momer; a GlcNAc-(1->4)-MurNAc-peptide monomer; MetaCyc Peptidoglycan-Monomer
a peptidoglycan dimer (cpd45059): formula C78H126N16O39R2, charge -2; SMILES *C([NH3+])CCC[C@H](NC(=O)CC[C@@H](NC(=O)[C@H](C)NC(=O)[C@@H](C)O[C@@H]1[C@@H](NC(C)=O)[C@H](O[C@H]2[C@H](O)[C@@H](NC(C)=O)[C@H](O[C@H]3[C@H](O[C@H](C)C(=O)N[C@@H](C)C(=O)N[C@H](CCC(=O)N[C@@H](CCCC(*)[NH3+])C(=O)N[C@H](C)C(=O)N[C@H](C)C(=O)[O-])C(=O)[O-])[C@@H](NC(C)=O)C(O)O[C@@H]3CO)O[C@@H]2CO)O[C@H](CO)[C@H]1O[C@@H]1O[C@H](CO)[C@@H](O)[C@H](O)[C@H]1NC(C)=O)C(=O)[O-])C(=O)N[C@H](C)C(=O)N[C@H](C)C(=O)[O-]; synonyms a N-acetylglucosamine--N-acetylmuramoyl-(peptide) dimer; a GlcNAc-(1->4)-MurNAc-peptide dimer; MetaCyc Peptidoglycan-Dimer
a peptidoglycan (L. plantarum) (cpd45060): formula C80H122N14O45R2, charge -4; SMILES *O[C@@H]1O[C@H](CO)[C@@H](O[C@@H]2O[C@H](CO)[C@@H](O[C@@H]3O[C@H](CO)[C@@H](O[C@@H]4O[C@H](CO)[C@@H](O*)[C@H](O)[C@H]4NC(C)=O)[C@H](O[C@H](C)C(=O)N[C@@H](C)C(=O)N[C@H](CCC(=O)N[C@@H](CCC[C@@H]([NH3+])C(=O)[O-])C(=O)N[C@H](C)C(=O)O[C@H](C)C(=O)[O-])C(=O)[O-])[C@H]3NC(C)=O)[C@H](O)[C@H]2NC(C)=O)[C@H](O[C@H](C)C(=O)N[C@@H](C)C(=O)N[C@H](CCC(=O)N[C@@H](CCC[C@@H]([NH3+])C(=O)[O-])C(=O)N[C@H](C)C(=O)O[C@H](C)C(=O)[O-])C(=O)[O-])[C@H]1NC(C)=O; MetaCyc PEPTIDOGLYCANS-L-PLANTARUM; reaction: H2O + a peptidoglycan (L. plantarum) <=> a peptidoglycan with N-acetylmuramoyl-pentadepsipeptide at the non-reducing end (L. plantarum) + a peptidoglycan with N-acetyl-beta-D-glucosamine at the reducing end (L. plantarum) (rxn60331)
a mature peptidoglycan (cpd45061): MetaCyc Mature-Peptidoglycan
a peptidoglycan with cross-links (cpd45062): MetaCyc Peptidoglycan-with-crosslinks
a peptidoglycan with N-acetyl-beta-D-glucosamine at the non-reducing end (cpd45063): formula C39H63N8O20R2, charge -1; SMILES *O[C@@H]1O[C@H](CO)[C@@H](O[C@@H]2O[C@H](CO)[C@@H](O)[C@H](O)[C@H]2NC(C)=O)[C@H](O[C@H](C)C(=O)N[C@@H](C)C(=O)N[C@H](CCC(=O)N[C@@H](CCCC(*)[NH3+])C(=O)N[C@H](C)C(=O)N[C@H](C)C(=O)[O-])C(=O)[O-])[C@H]1NC(C)=O; MetaCyc Peptidoglycan-GlcNAC; reaction: H2O + Peptidoglycans <=> a peptidoglycan with N-acetyl-beta-D-glucosamine at the non-reducing end + a peptidoglycan with N-acetylmuramoyl-pentapeptide at the reducing end (rxn59780)
a peptidoglycan with N-acetylmuramoyl-pentapeptide at the reducing end (cpd45064): formula C39H63N8O20R2, charge -1; SMILES *O[C@H]1[C@H](O)[C@@H](NC(C)=O)[C@H](O[C@H]2[C@H](O[C@H](C)C(=O)N[C@@H](C)C(=O)N[C@H](CCC(=O)N[C@@H](CCCC(*)[NH3+])C(=O)N[C@H](C)C(=O)N[C@H](C)C(=O)[O-])C(=O)[O-])[C@@H](NC(C)=O)C(O)O[C@@H]2CO)O[C@@H]1CO; MetaCyc Peptide-Peptidoglycan-NAcMur; reaction: H2O + Peptidoglycans <=> a peptidoglycan with N-acetyl-beta-D-glucosamine at the non-reducing end + a peptidoglycan with N-acetylmuramoyl-pentapeptide at the reducing end (rxn59780)
a peptidoglycan internal segment (cpd45065): MetaCyc Peptidoglycan-Internal-Segments
a peptidoglycan cleavage product (cpd45066): MetaCyc Peptidoglycan-Cleavage-Products
a nascent peptidoglycan molecule (cpd45067): MetaCyc Nacsent-Peptidoglycan
a peptidoglycan with N-acetyl-beta-D-glucosamine at the reducing end (cpd45068): formula C47H76N9O25R2, charge -1; SMILES *O[C@H]1[C@H](O)[C@@H](NC(C)=O)[C@H](O[C@H]2[C@H](O[C@H](C)C(=O)N[C@@H](C)C(=O)N[C@H](CCC(=O)N[C@@H](CCCC(*)[NH3+])C(=O)N[C@H](C)C(=O)N[C@H](C)C(=O)[O-])C(=O)[O-])[C@@H](NC(C)=O)[C@H](O[C@H]3[C@H](O)[C@@H](NC(C)=O)C(O)O[C@@H]3CO)O[C@@H]2CO)O[C@@H]1CO; MetaCyc GlcNAC-Peptidoglycan; reaction: H2O + Peptidoglycans <=> a peptidoglycan with N-acetylmuramoyl-pentapeptide at the non-reducing end + a peptidoglycan with N-acetyl-beta-D-glucosamine at the reducing end (rxn60338)
Man11GlcNAc2-[protein]  (isomer 11A1,2,3,4B1,3,4C3) (cpd45069): formula C86H143N4O67R2, charge 1; SMILES *[NH2+][C@@H](CC(=O)NC1O[C@H](CO)[C@@H](O[C@@H]2O[C@H](CO)[C@@H](O[C@@H]3O[C@H](CO[C@H]4O[C@H](CO[C@H]5O[C@H](CO)[C@@H](O)[C@H](O)[C@@H]5O[C@H]5O[C@H](CO)[C@@H](O)[C@H](O)[C@@H]5O)[C@@H](O)[C@H](O[C@H]5O[C@H](CO)[C@@H](O)[C@H](O[C@H]6O[C@H](CO)[C@@H](O)[C@H](O[C@H]7O[C@H](CO)[C@@H](O)[C@H](O)[C@@H]7O)[C@@H]6O)[C@@H]5O)[C@@H]4O)[C@@H](O)[C@H](O[C@H]4O[C@H](CO[C@H]5O[C@H](CO)[C@@H](O)[C@H](O)[C@@H]5O)[C@@H](O)[C@H](O)[C@@H]4O[C@H]4O[C@H](CO)[C@@H](O)[C@H](O)[C@@H]4O[C@H]4O[C@H](CO)[C@@H](O)[C@H](O)[C@@H]4O)[C@@H]3O)[C@H](O)[C@H]2NC(C)=O)[C@H](O)[C@H]1NC(C)=O)C(*)=O; synonyms a [protein]-L-asparagine-[(mannosyl)11(N-acetylglucosaminyl)2]; an alpha-D-Man-(1->2)-alpha-D-Man-(1->2)-[alpha-D-Man-(1->3)-alpha-D-Man-(1->2)-alpha-D-Man-(1->6)]-alpha-D-Man-(1->3)-[alpha-D-Man-(1->2)-alpha-D-Man-(1->3)-[alpha-D-Man-(1->6)]-alpha-D-Man-(1->6)]-beta-D-Man-(1->4)-beta-D-GlcNAc-(1->4)-alpha-D-GlcNAc-[protein]-L-asparagine; MetaCyc Man-13-Man-12-Man-16-Man8GlcNAc2-proteins